MNXR207315: reaction in the MetaNetX namespace

Reaction: hydrogencarbonate [side 1] + S-Glutathionyl-Ethacrynic-Acid [side 1] + acetylcholine [side 2] = hydrogencarbonate [side 2] + S-Glutathionyl-Ethacrynic-Acid [side 2] + acetylcholine [side 1]
Mass and charge balanced. Transport between compartments.
Compounds:
- hydrogencarbonate (MNXM1094693; chebi:17544), CHO3, charge -1, SMILES [H]OC(=O)[O-]
- S-Glutathionyl-Ethacrynic-Acid (MNXM1372797; vmhM:HC02201), C23H25Cl2N3O9S, charge -1, SMILES C=C(CC)C(=O)C1=C(Cl)C(Cl)=C(OCC(=O)SC[C@H](N=C([O-])CCC(N)C([O])=O)C(O)=NCC(=O)O)C=C1
- acetylcholine (MNXM793; chebi:15355), C7H16NO2, charge 1, SMILES CC(=O)OCC[N+](C)(C)C

The same reaction in each source database:
- VMH r2493: Bicarbonate [extracellular] + acetylcholine [cytosol] + S-Glutathionyl-Ethacrynic-Acid [extracellular] => Bicarbonate [cytosol] + acetylcholine [extracellular] + S-Glutathionyl-Ethacrynic-Acid [cytosol]
